Reaction: NAD+ + H2O + Heptanal <-> NADH + H+ + Heptanoate (SABIO-RK)
MetaNetX Reaction: MNXR95759
Rhea Reaction: 44110

Homo sapiens: aldehyde dehydrogenase (NAD+) (EC 1.2.1.3).
  NAD+ + H2O + Heptanal => Heptanoate + NADH + H+; rate law Michaelis-Menten; recombinant; pH 9, 37 °C; Km(Heptanal) 7e-06 M, concentration(NAD+) 0.0005 M
Homo sapiens: aldehyde dehydrogenase (NAD+) (EC 1.2.1.3). Source: Kinetics and Specificity of Human Liver Aldehyde Dehydrogenases toward Aliphatic, Aromatic, and Fused Polycyclic Aldehydes (PMID 8605195).
  NAD+ + H2O + Heptanal => Heptanoate + NADH + H+; tissue liver; pH 9.5, 25 °C; Km(Heptanal) 1.8e-08 ± 2e-09 M, kcat 4.333 ± 0.4 s^-1
Homo sapiens: aldehyde dehydrogenase (NAD+) (EC 1.2.1.3), ALDH2 (P05091). Source: Kinetics and Specificity of Human Liver Aldehyde Dehydrogenases toward Aliphatic, Aromatic, and Fused Polycyclic Aldehydes (PMID 8605195).
  H2O + Heptanal + NAD+ => NADH + H+ + Heptanoate; tissue liver; pH 9.5, 25 °C; kcat 22.67 ± 0.5667 s^-1, Km(Heptanal) 2.7e-08 ± 4e-09 M
Oryctolagus cuniculus: aldehyde dehydrogenase (NAD+) (EC 1.2.1.3).
  H2O + NAD+ + Heptanal => NADH + H+ + Heptanoate; rate law Michaelis-Menten; pH 9, 25 °C; concentration(NAD+) 5e-06 M, Km(Heptanal) 3.5e-05 M, concentration(Heptanal) 0 to 0.0005 M
Rattus norvegicus: aldehyde dehydrogenase (NAD+) (EC 1.2.1.3).
  NAD+ + H2O + Heptanal => H+ + NADH + Heptanoate; rate law Michaelis-Menten; pH 9, 37 °C; Km(Heptanal) 7e-06 M, concentration(NAD+) 0.0005 M
  NAD+ + H2O + Heptanal => NADH + H+ + Heptanoate; rate law Michaelis-Menten; recombinant; pH 9, 37 °C; Km(Heptanal) 4e-06 M, concentration(NAD+) 0.0005 M
  H2O + NAD+ + Heptanal => NADH + H+ + Heptanoate; rate law Michaelis-Menten; pH 9.6, 25 °C; concentration(NAD+) 0.001 M, Km(Heptanal) 8.5e-05 M, Vmax 2.133e-06 mol s^-1 g^-1
Rattus norvegicus: aldehyde dehydrogenase [NAD(P)+] (EC 1.2.1.5).
  NAD+ + Heptanal + H2O => NADH + H+ + Heptanoate; rate law Michaelis-Menten; pH 9.6, 25 °C; Km(Heptanal) 0.000515 M, Vmax 2.232e-05 mol s^-1 g^-1, concentration(NAD+) 0.001 M